Reaction: Dihydroceramide (MNXM1108387) + H2O (WATER) = sphinganine (MNXM733692) + Fatty acid (MNXM739606)
Not balanced or not checked.

The same reaction in each source database:
- KEGG: Dihydroceramide + H2O <=> Fatty acid + Sphinganine

Names: N-acylsphingosine amidohydrolase; ceramidase
EC numbers: 3.5.1.23 (ceramidase)
Source identifiers: KEGG R06518
MetaNetX MNXR149608
